EC 3.1.30.1: Aspergillus nuclease S1 (BRENDA) (part 2 of 4)
Reaction: endonucleolytic cleavage to 5'-phosphomononucleotide and 5'-phosphooligonucleotide end-products

Metals and ions:
- metalloenzyme; Aspergillus oryzae [Bochkov 2006]
- the enzyme activity is not affected by Mg2+ or Fe2+; Arabidopsis thaliana [Lesniewicz 2013]
- Ca2+ (1.7fold stimulation of 3'-AMP hydrolysis with 5 mM CaCl2); Pisum sativum [Naseem 1987]
- Ca2+ (2.5fold stimulation of hydrolysis rate of denaturated DNA by 10 mM); Neurospora crassa [Shishido 1982]
- Ca2+ (60% stimulation of activity on denaturated DNA by 5 mM CaCl2); Pisum sativum [Wani 1979]
- Ca2+ (can only partially substitute for Zn2+); Penicillium melinii [Balabanova 2012]
- Cd2+ (only marginal stimulating effects); Aspergillus oryzae [Vogt 1973]
- Co2+; Aspergillus oryzae, Neurospora crassa, Mus musculus, Ustilago maydis, Penicillium citrinum, Schizophyllum commune [Vogt 1973, Wiegand 1975, Lehman 1981, Shishido 1982, Martin 1986a]
- Co2+ (10 mM, promotes junction cleavage, active site of endonuclease I has binding sites for two metal ions); Escherichia phage T7 [Freeman 2003]
- Co2+ (at 0.0014 mM 105% restoration of activity after EDTA-inactivation); Schizophyllum commune [Martin 1986b]
- Co2+ (can only partially substitute for Zn2+); Penicillium melinii [Balabanova 2012]
- Co2+ (optimal concentration 2-10 mM CoCl2); Mus musculus [Tomkinson 1986]
- Co2+ (up to 3fold stimulation of DNA hydrolysis rate by 0.5 mM); Neurospora crassa [Shishido 1982]
- Co2+ (with 1 mM restoration of 72% of activity of 1 mM EDTA-treated enzyme); Aspergillus oryzae [Gite 1992a]
- Fe2+ (10 mM, promotes junction cleavage, active site of endonuclease I has binding sites for two metal ions, strong cleavage results from attack by hydroxyl radicals generated from Fe2+ ions bound into the active site of endonuclease I); Escherichia phage T7 [Freeman 2003]
- Fe2+ (2.5fold stimulation of hydrolysis rate of denaturated DNA by 10 mM); Neurospora crassa [Shishido 1982]
- Fe2+ (can only partially substitute for Zn2+); Penicillium melinii [Balabanova 2012]
- Hg2+ (maximal activity at 0.01-1 mM at pH 3.5-5.0); Aspergillus oryzae [Wiegand 1975]
- KCl (required); Penicillium melinii [Balabanova 2012]
- Mg2+; Mus musculus, Homo sapiens, Mustelus canis, Schizosaccharomyces pombe [Shishido 1982, Ikeda 1996]
- Mg2+ (10 mM, cleavage of single base pair mismatches); Vigna radiata, Aspergillus oryzae [Till 2004]
- Mg2+ (10 mM, promotes junction cleavage, active site of endonuclease I has binding sites for two metal ions); Escherichia phage T7 [Freeman 2003]
- Mg2+ (10 mM, targeting induced local lesions in genomes mismatch cleavage protocol); Apium graveolens [Till 2004]
- Mg2+ (2.5fold stimulation of hydrolysis rate of denaturated DNA by 10 mM); Neurospora crassa [Shishido 1982]
- Mg2+ (2fold stimulation of 3'-AMP hydrolysis with 5 mM MgCl2); Pisum sativum [Naseem 1987]
- Mg2+ (40% stimulation of activity on denaturated DNA by 5 mM MgCl2); Pisum sativum [Wani 1979]
- Mg2+ (hydrolysis of single-stranded DNA in the absence of Mg2+ at 1.5% of the rate at 15 mM Mg2+); Pseudoalteromonas espejiana [Shishido 1982]
- Mg2+ (less than 1% of maximal activity without Mg2+, maximal activity at 0.5 mM); Homo sapiens [Wang 1978]
- Mg2+ (mutant enzymes D55E and E65D show no cleavage of x strand 5'-labeled junction 3 in presence of Mg2+, mutant enzyme E20D shows limited cleavage); Escherichia phage T7 [Liu 2006]
- Mg2+ (optimal concentration 1-2 mM MgCl2); Mus musculus [Otto 1976, Tomkinson 1986]
- Mg2+ (required for resolving of cruciform structures); Escherichia phage T7 [Guan 2004]
- Mn2+; Aspergillus oryzae, Mustelus canis [Shishido 1982]
- Mn2+ (10 mM, promotes junction cleavage, active site of endonuclease I has binding sites for two metal ions); Escherichia phage T7 [Freeman 2003]
- Mn2+ (20times lower activity in resolving of cruciform structures than with Mg2+); Escherichia phage T7 [Guan 2004]
- Mn2+ (at 0.0014 mM 53% restoration of activity after EDTA-inactivation); Schizophyllum commune [Martin 1986b]
- Mn2+ (can only partially substitute for Zn2+); Penicillium melinii [Balabanova 2012]
- Mn2+ (mutant enzyme E65D shoes limited cleavage of x strand 5'-labeled junction 3 in presence of Mn2+); Escherichia phage T7 [Liu 2006]
- Mn2+ (only marginal stimulating effects); Aspergillus oryzae [Vogt 1973]
- Mn2+ (required for activity, reduced activity towards ssDNA at 10 mM); Schizosaccharomyces pombe [Ikeda 1996]
- NaCl (maximal activity below 50 mM); Mesorhizobium loti [Pimkin 2006]
- NaCl (required); Penicillium melinii [Balabanova 2012]
- Zn2+; Aspergillus oryzae, Vigna radiata var. radiata, Neurospora crassa, Triticum aestivum, Physarum polycephalum, Ustilago maydis, Penicillium citrinum, Schizophyllum commune [Vogt 1973, Wiegand 1975, Lehman 1981, Shishido 1982, Martin 1986a]
- Zn2+ (0.2 mM, cleavage of single base pair mismatches); Vigna radiata [Till 2004]
- Zn2+ (1 mM, 10fold increase in activity); Oryza sativa [Hosseini 2002]
- Zn2+ (2 mM, cleavage of single base pair mismatches); Aspergillus oryzae [Till 2004]
- Zn2+ (36% activation at 0.1 mM, 16% activation at 1 mM); Aspergillus oryzae [Ando 1966]
- Zn2+ (46% stimulation of activity at 0.1 mM Zn2+, maximal stimulation at 0.01 mM); Aspergillus oryzae [Oleson 1980]
- Zn2+ (at 1 mM); Vigna radiata var. radiata [Laskowski 1980]
- Zn2+ (dependent on, activates at pH 5.5); Arabidopsis thaliana [Lesniewicz 2013]
- Zn2+ (enzyme contains 3 zinc atoms); Aspergillus oryzae, Penicillium citrinum [Shishido 1982, Shishido 1986, Volbeda 1991, Romier 1998]
- Zn2+ (metalloprotein with one loosely and two strongly bound zinc atoms); Aspergillus oryzae [Gite 1992a]
- Zn2+ (required); Penicillium melinii [Balabanova 2012]
- Zn2+ (required, divalent metal ion stabilizes the DNA duplex and suppresses the pcPNA invasion); Aspergillus oryzae [Li 2014]
- Zn2+ (stimulation of activity towards ssDNA at 0.001-0.01 mM, at 0.0014 mM 103% restoration of activity after EDTA-inactivation); Schizophyllum commune [Martin 1986b]
- Zn2+ (with 1 mM restoration of 76% of activity of 1 mM EDTA-treated enzyme); Aspergillus oryzae [Gite 1992a]
- Zn2+ (zinc metalloprotein, required for activity); Aspergillus oryzae [Desai 2003]

Activators (+):
- cysteine (1 mM); Vigna radiata var. radiata [Shishido 1982]
- dimethyl sulfoxide; Mus musculus [Otto 1976]
- glutathione (oxidized form, about 2fold stimulation of activity at all pH); Neurospora crassa [Shishido 1982]
- glycerol (2fold stimulation of activity by 10-20% in 50 mM Tris-HCl-buffer, pH 7.5); Mus musculus [Otto 1976]
- L-serine; Vigna radiata var. radiata [Laskowski 1980]
- NaCl (optimal activity at 100 mM); Aspergillus oryzae [Desai 2003]
- PEG 4000; Aspergillus oryzae [Sasaki 2007]
- Triton X-100; Bacillus subtilis [Shishido 1982]
- Triton X-100 (10fold stimulation of activity with 0.3% v/v); Bacillus subtilis [Cobianchi 1978]
- Triton X-100 (stabilization of activity at pH 5.0 with 0.001%); Vigna radiata var. radiata [Shishido 1982]
- Trypsin (almost 2.5fold stimulation of activity, probably due to a conversion into a smaller enzyme form); Bacillus subtilis [Cobianchi 1978]

Inhibitors (-):
- urea does not influence the enzyme at any concentrations; Penicillium melinii [Balabanova 2012]
- 1,10-phenanthroline (0.24 mM, complete inhibition of plasmid nicking activity); Mesorhizobium loti [Pimkin 2006]
- 1-ethyl-3-(3-dimethylaminopropyl)carbodiimide (inactivation); Rhizopus stolonifer [Rangarajan 2001]
- 2-mercaptoethanol; Ustilago maydis, Penicillium melinii [Shishido 1982, Balabanova 2012]
- 2-mercaptoethanol (with 1 mM stabilization of activity at pH 3.5 and 4.0); Aspergillus oryzae [Oleson 1980]
- 2-mercaptoethanol (with 4 mM 50% of activity with denaturated DNA); Neurospora crassa [Shishido 1982]
- 5'-ADP; Aspergillus oryzae [Oleson 1981]
- 5'-AMP; Aspergillus oryzae [Oleson 1981]
- 5'-ATP; Neurospora crassa, Ustilago maydis [Shishido 1982, Fraser 1975]
- 5'-ATP (50% inhibition by 0.5 mM); Neurospora crassa [Lehman 1981]
- 5'-dADP; Aspergillus oryzae [Oleson 1981]
- 5'-dAMP; Aspergillus oryzae [Oleson 1981, Shishido 1982]
- 5'-dAMP (50% inhibition by 0.085 mM dAMP); Aspergillus oryzae [Wiegand 1975]
- 5'-dATP; Aspergillus oryzae [Oleson 1981, Shishido 1982]
- 5'-dATP (50% inhibition by 0.001 mM dATP); Aspergillus oryzae [Wiegand 1975]
- 5'-GMP; Basidiobolus haptosporus [Desai 2001b]
- 8-hydroxychinoline 5-sulfonate; Pisum sativum [Martin 1986a]
- 8-hydroxychinoline 5-sulfonate (10% of maximal activity with 0.01 mM, no activity with 0.1 mM); Neurospora crassa [Martin 1986a]
- 8-hydroxychinoline 5-sulfonate (30% of maximal activity with 0.01 mM); Vigna radiata var. radiata [Martin 1986a]
- 8-hydroxychinoline 5-sulfonate (50% of activity towards ssDNA with 0.005 mM); Schizophyllum commune [Martin 1986b]
- 8-hydroxychinoline 5-sulfonate (8% of maximal activity with 0.01 mM, no activity with 0.1 mM); Schizophyllum commune [Martin 1986a]
- 8-hydroxychinoline 5-sulfonate (with 1 mM 50% of maximal activity on denaturated DNA, 70% with native DNA); Pisum sativum [Wani 1979]
- Ag2+; Basidiobolus haptosporus [Desai 2001a]
- Al3+; Basidiobolus haptosporus [Desai 2001a]
- amino group modification (at pH 8.0, 65-70% loss of initial activity towards ssDNA, RNA and 3'-AMP after modification of amino groups, lysine residues, with 0.5 mM 2,4,6-trinitrobenzenesulfonic acid); Aspergillus oryzae [Gite 1992b]
- amino group modification (reaction of lysine residues with phthalaldehyde, loss of 80% of initial activity with 0.1 mM); Aspergillus oryzae [Gite 1995]
- aurintricarboxylic acid (complete inhibition at 0.005 mM); Schizosaccharomyces pombe [Ikeda 1996]
- beta-mercaptoethanol; Basidiobolus haptosporus [Desai 2001a]
- Ca2+; Homo sapiens, Mus musculus [Shishido 1982]
- Ca2+ (1 mM, slight inhibition); Oryza sativa [Hosseini 2002]
- Ca2+ (10 mM, complete inhibition of junction cleavage); Escherichia phage T7 [Freeman 2003]
- Ca2+ (30% of activity towards denaturated ssDNA with 1.2 mM); Mus musculus [Otto 1976]
- Ca2+ (35.1% of maximal activity with 0.1 mM denaturated DNA, 74.7% with 0.5 mM polydeoxythymidylic acid as substrate, competitive inhibition); Homo sapiens [Wang 1978]
- Ca2+ (about 10% of activity towards ssDNA at 1 and 10 mM); Schizosaccharomyces pombe [Ikeda 1996]
- Ca2+ (about 40% inhibition of hydrolysis of RNA); Neurospora crassa [Shishido 1982]
- carboxylate group modification (at pH 4.6, 50-85% loss of initial activity towards ssDNA, RNA and 3'-AMP after modification of carboxylate groups with 5-15 mM 1-ethyl-3-(dimethylaminopropyl)-carbodiimide; at pH 7.8, 55-95% loss of initial activity towards ssDNA, RNA and 3'-AMP after modification of carboxylate groups with 2-15 mM Woodward's reagent K); Aspergillus oryzae [Gite 1992a]
- citraconylation (reversible block of amino groups, lysine residues, by citraconic anhydride); Aspergillus oryzae [Gite 1992b]
- citrate (at 0.2 M 50% of initial activity with ssDNA); Schizophyllum commune [Martin 1986b]
- Co2+ (almost complete inhibition of 3'-AMP hydrolysis by 1 mM CoCl2); Pisum sativum [Naseem 1987]
- CsCl (optimal activity 0.5-1.8 M, 27% of maximal activity at 7 M); Pseudoalteromonas espejiana [Shishido 1982]
- Cu2+ (1 mM, slight inhibition); Oryza sativa [Hosseini 2002]
- Cu2+ (46.0% of maximal activity with 0.1 mM denaturated DNA, 56.0% with 0.5 mM polydeoxythymidylic acid as substrate, noncompetitive inhibition); Homo sapiens [Wang 1978]
- diethyldicarbonate (inactivation); Rhizopus stolonifer [Rangarajan 2001]
- diphosphate; Basidiobolus haptosporus, Aspergillus oryzae [Desai 2001a, Wang 2014]
- dithiothreitol; Basidiobolus haptosporus [Desai 2001a]
- EDTA; Aspergillus oryzae, Pisum sativum [Lehman 1981, Martin 1986a]
- EDTA (1 mM, slight inhibition); Oryza sativa [Hosseini 2002]
- EDTA (15% of maximal activity with 0.01 mM); Schizophyllum commune [Martin 1986a]
- EDTA (50% of activity towards ssDNA with 0.0003 mM); Schizophyllum commune [Martin 1986b]
- EDTA (55-100% loss of initial activity with 1-10 mM); Aspergillus oryzae [Gite 1992a]
- EDTA (69% of maximum activity at 20 mM); Aspergillus oryzae [Ando 1966]
- EDTA (95% inhibition at 0.1 mM, reversed by equivalent amounts of Co2+); Neurospora crassa [Lehman 1981]
- EDTA (95% inhibition at 0.1 mM, reversed by equivalent amounts of Co2+; complete inactiviation at 1 mM, 70% of original activity are restored by addition of 1 mM Zn2+); Neurospora crassa [Shishido 1982]
- EDTA (almost complete inactivation by 0.01 mM); Neurospora crassa, Vigna radiata var. radiata [Martin 1986a]
- EDTA (almost complete inhibition of 3'-AMP hydrolysis with 1 mM); Pisum sativum [Naseem 1987]
- EDTA (almost no activity with 2 mM); Mus musculus [Tomkinson 1986]
- EDTA (complete inactivation by incubation with 20 mM, pH 5.0); Penicillium citrinum [Shishido 1982]
- EDTA (complete inactiviation at 1 mM, 70% of original activity are restored by addition of 1 mM Zn2+); Aspergillus oryzae, Mus musculus [Shishido 1982]
- EDTA (complete inactiviation at 1 mM, 70% of original activity are restored by addition of 1 mM Zn2+; no activity after dialysis with 1 mM, no restoration by addition of Zn2+, Co2+, Mg2+, Mn2+, Ca2+ or cysteine); Vigna radiata var. radiata [Shishido 1982]
- EDTA (no activity after dialysis with 1 mM, no restoration by addition of Zn2+, Co2+, Mg2+, Mn2+, Ca2+ or cysteine); Vigna radiata var. radiata [Lehman 1981]
- EDTA (reversible by Zn2+); Penicillium melinii [Balabanova 2012]
- EGTA (1 mM, slight inhibition); Oryza sativa [Hosseini 2002]
- F- (18% of maximal activity with 10 mM); Schizophyllum commune [Martin 1986a]
- F- (5% of maximal activity with 10 mM); Vigna radiata var. radiata [Martin 1986a]
- F- (at 0.2 M 30% of initial activity with ssDNA); Schizophyllum commune [Martin 1986b]
- F- (complete inhibition by 10 mM); Neurospora crassa [Martin 1986a]
- Fe2+; Homo sapiens [Shishido 1982]
- Fe2+ (47.7% of maximal activity with 0.1 mM denaturated DNA, almost no activity with 0.5 mM polydeoxythymidylic acid as substrate, noncompetitive inhibition); Homo sapiens [Wang 1978]
- Fe2+ (about 40% inhibition of hydrolysis of RNA); Neurospora crassa [Shishido 1982]
- Fe3+; Basidiobolus haptosporus [Desai 2001a]
- glutathione (with 4 mM of the reduced form 50% of activity with denaturated DNA); Neurospora crassa [Shishido 1982]
- heparin; Schizophyllum commune [Martin 1986b]
- Hg2+; Basidiobolus haptosporus [Desai 2001a]
- Hg2+ (31.5% of maximal activity with 0.1 mM denaturated DNA, 48.2% with 0.5 mM polydeoxythymidylic acid as substrate, competitive inhibition); Homo sapiens [Wang 1978]
- Hg2+ (complete inactivation by 5 mM HgCl2); Pisum sativum [Wani 1979]
- Hg2+ (complete inhibition of 3'-AMP hydrolysis by 1 mM HgCl2); Pisum sativum [Naseem 1987]
- iodoacetamide; Penicillium melinii [Balabanova 2012]
- Ionic strength; Neurospora crassa, Physarum polycephalum [Shishido 1982]
- Ionic strength (about 40% of activity towards ssDNA at 0.2 M NaCl and KCl); Schizosaccharomyces pombe [Ikeda 1996]
- Ionic strength (dependence of tRNA hydrolysis on salt concentration); Neurospora crassa [Tal 1975]
- Ionic strength (inhibition of activity at ionic strength above 0.3 M); Schizophyllum commune [Martin 1986b]
- Ionic strength (optimal 0.025-0.05 M); Vigna radiata var. radiata [Shishido 1982]
- KCl; Basidiobolus haptosporus [Desai 2001a]
- KCl (50% of activity with 0.019 and 0.025 mM); Mus musculus [Tomkinson 1986]
- KH2PO4; Penicillium melinii [Balabanova 2012]
- Mg2+; Mus musculus [Shishido 1982]
- Mg2+ (1 mM, slight inhibition); Oryza sativa [Hosseini 2002]
- Mg2+ (about 40% inhibition of hydrolysis of RNA with 10 mM Mg2+); Neurospora crassa [Shishido 1982, Fraser 1980]
- Mg2+ (concentrations higher 2 mM); Mus musculus [Otto 1976]
- Mg2+ (reduction of activity towards ssDNA at 10 mM); Schizosaccharomyces pombe [Ikeda 1996]
- MgCl2 (50 mM, 25% inhibition); Mesorhizobium loti [Pimkin 2006]
- Mn2+ (6.5% of maximal activity with 0.1 mM denaturated DNA, 8.4% with 0.5 mM polydeoxythymidylic acid as substrate, competitive inhibition); Homo sapiens [Wang 1978]
- N-bromosuccinimide (DNA and RNA protects from inactivation); Rhizopus stolonifer [Rangarajan 2001]
- N-ethylmaleimide (with 5 mM 67% reduction of hydrolysis of polydeoxythymidylic acid); Homo sapiens [Wang 1978]
- NaCl; Aspergillus oryzae, Homo sapiens, Mus musculus, Basidiobolus haptosporus [Shishido 1982, Desai 2001a]
- NaCl (100 mM, 20% inhibition); Mesorhizobium loti [Pimkin 2006]
- NaCl (complete inhibition with 50 mM); Mus musculus [Otto 1976]
- NaCl (dependence of cleavage of superhelical, nicked-circular and linear DNA molecules from the NaCl concentration); Pisum sativum [Wani 1981]
- NaCl (inhibition at concentrations higher than 100 mM); Pisum sativum [Wani 1979]
- NaCl (inhibition at concentrations higher than 200 mM); Aspergillus oryzae [Sutton 1971]
- NaCl (inhibition by low concentrations, 50% of activity with 19 and 0.025 mM); Mus musculus [Tomkinson 1986]
- NaCl (inhibition of polydeoxythymidylic acid at 10-50 mM, not reversible by addition of Mg2+); Homo sapiens [Wang 1978]
- NaCl (maximal activity 0-2 M, 40% of maximal activity at 4,4 M); Pseudoalteromonas espejiana [Shishido 1982]
- NaCl (maximal activity at 0-100 mM, at 1 mM 71% of maximal activity); Aspergillus oryzae [Oleson 1980]
- NaCl (optimal activity at 100 mM, 55% of maximal rate at 400 mM); Aspergillus oryzae [Vogt 1973, Lehman 1981]
- NaCl (strong inhibition above 100 mM); Secale cereale [Przykorska 1980]
- phosphate; Aspergillus oryzae, Mus musculus, Ustilago maydis, Schizophyllum commune, Basidiobolus haptosporus [Lehman 1981, Shishido 1982, Martin 1986b, Desai 2001a]
- phosphate (45% of maximal activity with 20 mM potassium phosphate, 26% with 30 mM); Mus musculus [Tomkinson 1986]
- phosphate (50% inhibition by 2 mM sodium phosphate); Aspergillus oryzae [Wiegand 1975]
- phosphate (80% inhibition by 33 mM potassium phosphate, pH 7.5); Neurospora crassa [Lehman 1981, Shishido 1982]
- phosphate (competitive inhibition); Physarum polycephalum [Shishido 1982]
- Polyvinyl sulfate; Schizophyllum commune [Martin 1986b]
- potassium citrate (complete inhibition at 10 mM); Penicillium melinii [Balabanova 2012]
- reductive methylation (modification of lysine residues into N,N'-dimethyl lysine); Aspergillus oryzae [Gite 1992b]
- SDS; Penicillium melinii [Balabanova 2012]
- sodium bisphosphate (50% inhibition by 0.02 mM sodium bisphosphate); Aspergillus oryzae [Wiegand 1975]
- sodium bisphosphate (at 0.2 M 10% of initial activity with ssDNA); Schizophyllum commune [Martin 1986b]
- sodium dodecylsulfate; Mus musculus [Shishido 1982]
- sodium dodecylsulfate (a third of maximal activity at 0.1%, but slight activation below 0.01%); Aspergillus oryzae [Zechel 1977]
- sodium dodecylsulfate (above 0.04% decrease of reaction rate. 60% of activity at 0.12%); Aspergillus oryzae [Vogt 1973]
- sodium dodecylsulfate (complete inactivation with 0.01% at pH 5.0); Vigna radiata var. radiata [Shishido 1982]
- sodium dodecylsulfate (complete inhibition with 0.2%); Mus musculus [Otto 1976]
- sodium dodecylsulfate (up to 0.6% no effect on DNA hydrolysis); Aspergillus oryzae [Shishido 1982]
- Urea (40% of maximal activity with single-stranded DNA with 6.6 M); Pseudoalteromonas espejiana [Shishido 1982]
- Zn2+; Basidiobolus haptosporus [Desai 2001a]
- Zn2+ (33.7% of maximal activity with 0.1 mM denaturated DNA, 65.2% with 0.5 mM polydeoxythymidylic acid as substrate, noncompetitive inhibition); Homo sapiens [Wang 1978]
- Zn2+ (54% of initial activity towards ssDNA with 0.1 mM Zn2+); Neurospora crassa [Fraser 1975]
- Zn2+ (54% of initial activity towards ssDNA with 0.1 mM Zn2+; almost complete inactivation at 1.0 mM); Schizophyllum commune [Martin 1986b]
- Zn2+ (about 15% of activity towards ssDNA at 1 and 10 mM); Schizosaccharomyces pombe [Ikeda 1996]

Ki:
- 0.001 mM for 5'-dATP; Aspergillus oryzae [Wiegand 1975]
- 0.085 mM for 5'-dAMP; Aspergillus oryzae [Wiegand 1975]
- 0.5 mM for 5'-ATP; Neurospora crassa [Lehman 1981]

KM:
- 0.0142 mM for DNA; Aspergillus oryzae [Bochkov 2006]
- 0.02 mM for denaturated DNA; Homo sapiens [Wang 1978]
- 0.02 mM for polydeoxythymidylic acid; Homo sapiens [Wang 1978]
- 0.04 mM for 3'-AMP; Aspergillus oryzae [Oleson 1980]
- 0.144 mM for RNA; Aspergillus oryzae [Bochkov 2006]
- 0.7 mM for denaturated DNA; Aspergillus oryzae [Butour 1990]
- 208 mM for 2'-AMP; Aspergillus oryzae [Oleson 1981]
- 223 mM for 3'-dGMP; Aspergillus oryzae [Oleson 1981]
- 3.4 mM for adenosine 3',5'-bisphosphate; Aspergillus oryzae [Oleson 1981]
- 37.6 mM for 3'-AMP; Aspergillus oryzae [Oleson 1981]
- 47.1 mM for 3'-GMP; Aspergillus oryzae [Oleson 1981]
- 470 mM for 3'-dCMP; Aspergillus oryzae [Oleson 1981]
- 608 mM for 3'-dTMP; Aspergillus oryzae [Oleson 1981]
- 69.9 mM for deoxythymidine 3',5'-bisphosphate; Aspergillus oryzae [Oleson 1981]
- 71.2 mM for 3'-CMP; Aspergillus oryzae [Oleson 1981]
- 79.3 mM for 3'-UMP; Aspergillus oryzae [Oleson 1981]
- 92 mM for 3'-dAMP; Aspergillus oryzae [Oleson 1981]

Specific activity:
- 0.6-0.8 U/mg, 1 unit is defined as the amount of enzmyme that is needed to convert 0.001 mg of supercoiled pUC(AT) to either the linear or nicked form in a 0.02 ml reaction at 37°C in 30 min; Escherichia phage T7 [Guan 2004]
- 0.01 µmol/min/mg (purified enzyme, polydeoxythymidylic acid as substrate); Homo sapiens [Wang 1978]
- 0.63 µmol/min/mg (with 3'-dAMP as substrate); Aspergillus oryzae [Oleson 1981]
- 1.06 µmol/min/mg (with 2'-AMP as substrate); Aspergillus oryzae [Oleson 1981]
- 12.7 µmol/min/mg (purified enzyme, heat-denaturated DNA as substrate); Aspergillus oryzae [Wiegand 1975]
- 17.2 µmol/min/mg (with deoxythymidine 3',5'-bisphosphate as substrate); Aspergillus oryzae [Oleson 1981]
- 2.39 µmol/min/mg (with 3'-dGMP as substrate); Aspergillus oryzae [Oleson 1981]
- 241 µmol/min/mg (with 3'-GMP as substrate); Aspergillus oryzae [Oleson 1981]
- 242 µmol/min/mg (with adenosine 3',5'-bisphosphate as substrate); Aspergillus oryzae [Oleson 1981]
- 248 µmol/min/mg (with 3'-AMP as substrate); Aspergillus oryzae [Oleson 1981]
- 255 µmol/min/mg (with 3'-UMP as substrate); Aspergillus oryzae [Oleson 1981]
- 266 µmol/min/mg (with 3'-CMP as substrate); Aspergillus oryzae [Oleson 1981]
- 3.76 µmol/min/mg (with 3'dCMP as substrate); Aspergillus oryzae [Oleson 1981]
- 4.83 µmol/min/mg (with 3'-dTMP as substrate); Aspergillus oryzae [Oleson 1981]
- 41250 µmol/min/mg (purified enzyme, pH 3.7, 75°C); Penicillium melinii [Balabanova 2012]
- 7.7 µmol/min/mg (mitochondrial activity with ssDNA as substrate); Mus musculus [Tomkinson 1986]
- 8.3 µmol/min/mg (purified enzyme, DNA as substrate); Pisum sativum [Naseem 1987]
- 810 µmol/min/mg (with heat-denaturated DNA at pH 8.0 in the presence of 10 mM Mg2+); Neurospora crassa [Fraser 1980]

Function:
- mode of nuclease action and molecular modeling, overview; Penicillium melinii [Balabanova 2012]
- evolution (the enzyme belongs to the plant S1-like nucleases class of enzymes. Different members of this family are characterized by a surprisingly large variety of catalytic properties, nucleolytic activities of all Arabidopsis thaliana S1-like paralogues, overview. In addition to Zn2+-dependent enzymes, this family also comprises nucleases activated by Ca2+ and Mn2+, which implies that the apparently well-known S1 nuclease active site in plant nucleases is able to cooperate with different activatory ions. Particular members of this class differ in their optimum pH value and substrate specificity. Plant representatives of this family evolve toward an increase in catalytic diversity. Phylogenetic analysis, overview. ENDO3 is the only nuclease, of all members of this family, that demonstrates activity characteristic of fungal S1-type nucleases and mung bean plant nuclease, i.e. it digests ssDNA under acidic pH and in the presence of Zn2+); Arabidopsis thaliana [Lesniewicz 2013]
- physiological function (plant S1-like nucleases are the main class of enzymes involved in nucleic acid degradation during plant programmed cell death); Arabidopsis thaliana [Lesniewicz 2013]
- physiological function (the S1 nuclease has an important function in DNA transcription, replication, recombination, and repair); Aspergillus oryzae [Wang 2014]
- physiological function (tight correlation found between the extracellular endonuclease activity and the rate of thymidine uptake by actively growing cells suggesting that this nuclease is required for fulfilling the nucleotide pool of precursors of DNA biosynthesis during the transformation of hyphae into the aerial mycelium and conidia in stressful environmental conditions); Penicillium melinii [Balabanova 2012]

References:
[Naseem 1987] Naseem, I.; Hadi, S.M. Single-strand-specific nuclease of pea seeds: glycoprotein nature and associated nucleotidase activity (1987), Arch. Biochem. Biophys., 255, 437-445.
[Ando 1966] Ando, T. A nuclease specific for heat denaturated DNA isolated from a product of Aspergillus oryzae (1966), Biochim. Biophys. Acta, 114, 158-168.
[Sutton 1971] Sutton, W.D. A crude nuclease preparation suitable for use in DNA reassociation experiments (1971), Biochim. Biophys. Acta, 240, 522-531.
[Vogt 1973] Vogt, V.M. Purification and further properties of single-strand-specific nuclease from Aspergillus oryzae (1973), Eur. J. Biochem., 33, 192-200.
[Wiegand 1975] Wiegand, R.C.; Godson, G.N.; Radding, C.M. Specificity of the S1 nuclease from Aspergillus oryzae (1975), J. Biol. Chem., 250, 8848-8855.
[Zechel 1977] Zechel, K.; Weber, K. Degradation of nucleic acids in cell lysates by S1 nuclease in the presence of 9 M urea and sodium dodecylsulfate (1977), Eur. J. Biochem., 77, 133-139.
[Lehman 1981] Lehman, R.I. Endonucleases specific for single-stranded polynucleotides (1981), The Enzymes, 3rd Ed. (Boyer, P. D. , ed. ), 4, 193-201.
[Oleson 1981] Oleson, A.E.; Hoganson, E.D. S1 nuclease of Aspergillus oryzae: characterization of the associated phosphomonoesterase activity (1981), Arch. Biochem. Biophys., 211, 478-484.
[Shishido 1982] Shishido, K.; Ando, T. Single-strand-specific nucleases (1982), Cold Spring Harbor Monogr. Ser., 14, 155-185.
[Shishido 1986] Shishido, K; Habuka, N. Purification of S1 nuclease to homogeneity and its chemical, physical and catalytic properties (1986), Biochim. Biophys. Acta, 884, 215-218.
[Martin 1986a] Martin, S.A.; Ullrich, R.C.; Meyer, W.L. A comparative study of nucleases exhibiting preference for single-stranded nucleic acid (1986), Biochim. Biophys. Acta, 867, 76-80.
[Oleson 1980] Oleson, A.E.; Sasakuma, M. S1 nuclease of Aspergillus oryzae: a glycoprotein with an associated nucleatidase activity (1980), Arch. Biochem. Biophys., 204, 361-370.
[Butour 1990] Butour, J.L.; Mazard, A.M.; Vieussens, C.; Johnson, N.P. Kinetic studies of the hydrolysis of platinum-DNA complexes by nuclease S1 (1990), Chem. Biol. Interact., 73, 195-205.
[Gite 1992a] Gite, S.; Shankar, V. Characterization of S1 nuclease. Involvement of carboxylate groups in metal binding (1992), Eur. J. Biochem., 210, 437-441.
[Gite 1992b] Gite, S.; Reddy, G.; Shankar, V. Active-site characterization of S1 nuclease I (1992), Biochem. J., 285, 489-494.
[Gite 1995] Gite, S.; Shankar, V. S1 nuclease: immunoaffinity purification and evidence for the proximity of cysteine 25 to the substrate binding site (1995), J. Mol. Recognit., 8, 281-289.
[Fraser 1980] Fraser, M.J. Purification and properties of Neurospora crassa endo-exonuclease, an enzyme which can be converted to a single-strand specific endonuclease (1980), Methods Enzymol., 65, 255-263.
[Tal 1975] Tal, J. The cleavage of transfer RNA by a single strand specific endonuclease from Neurospora crassa (1975), Nucleic Acids Res., 2, 1073-1082.
[Fraser 1975] Fraser, M.J.; Tjeerde, R.; Matsumoto, K. A second form of the single-strand specific endonuclease of Neurospora crassa which is associated with a double strand exonuclease (1975), Can. J. Biochem., 54, 971-980.
[Laskowski 1980] Laskowski, M. Purification and properties of the mung bean nuclease (1980), Methods Enzymol., 65, 263-276.
[Martin 1986b] Martin, S.A.; Ullrich, R.C.; Meyer, W.L. Partial purification and properties of a nuclease from Schizophyllum commune with a preference toward single-stranded nucleic acid (1986), Biochim. Biophys. Acta, 867, 67-75.
[Otto 1976] Otto, B.; Knippers, R. An endonuclease from mouse cells specific for single-stranded DNA (1976), Eur. J. Biochem., 71, 617-622.
[Tomkinson 1986] Tomkinson, A.E.; Linn, S. Purification and properties of a single strand-specific endonuclease from mouse cell mitochondria (1986), Nucleic Acids Res., 14, 9579-9583.
[Wani 1979] Wani, A.A.; Hadi, S.M. Partial purification and properties of an endonuclease from germinating pea seeds specific for single-stranded DNA (1979), Arch. Biochem. Biophys., 196, 138-146.
[Wani 1981] Wani, A.A.; Hart, R.W. Pisum sativum endonuclease. Studies on substrate specificity and possible use as a biochemical tool (1981), Biochim. Biophys. Acta, 655, 396-406.
[Wang 1978] Wang, E.C.; Furth, J.J.; Rose, J.A. Purification and characterization of a DNA single strand specific endonuclease from human cells (1978), Biochemistry, 17, 544-549.
[Cobianchi 1978] Cobianchi, F.; Ciarrocchi, G.; Attolini, C.; Falaschi, A. Properties of the high-molecular-weight deoxyribonuclease of Bacillus subtilis degrading single-stranded DNA (1978), Eur. J. Biochem., 84, 533-539.
[Przykorska 1980] Przykorska, A.; Szarkowski, J.W. Single-strand-specific nuclease from the nucleoplasm of rye germ nuclei (1980), Eur. J. Biochem., 108, 285-293.
[Ikeda 1996] Ikeda, S.; Maeda, N.; Ohshima, T.; Takata, N. Identification and characterization of a mitochondrial endonuclease from yeast, Schizosaccharomyces pombe (1996), Biochem. Mol. Biol. Int., 40, 1017-1024.
[Volbeda 1991] Volbeda, A.; Lahm, A.; Sakiyama, F.; Suck, D. Crystal structure of Penicillium citrinum P1 nuclease at 2.8 A resolution (1991), EMBO J., 10, 1607-1618.
[Romier 1998] Romier, C.; Dominguez, R.; Lahm, A.; Dahl, O.; Suck, D. Recognition of single-stranded DNA by nuclease P1: high resolution crystal structures of complexes with substrate analogs (1998), Proteins, 32, 414-424.
[Guan 2004] Guan, C.; Kumar, S.; Kucera, R.; Ewel, A. Changing the enzymatic activity of T7 endonuclease by mutations at the beta-bridge site: alteration of substrate specificity profile and metal ion requirements by mutation distant from the catalytic domain (2004), Biochemistry, 43, 4313-4322.
[Hosseini 2002] Hosseini, R.; Mulligan, B.J. Application of rice (Oryza sativa L.) suspension culture in studying senescence in vitro (I). Single strand preferring nuclease activity (2002), Electron. J. Biotechnol., 5, 42-54.
[Desai 2003] Desai, N.A.; Shankar, V. Single-strand-specific nucleases (2003), FEMS Microbiol. Rev., 26, 457-491.
[Desai 2001a] Desai, N.A.; Shankar, V. Nuclease Bh1 from Basidiobolus haptosporus: Characterization of the associated-ribonucleotide specific-3'phosphomonoesterase activity (2001), J. Biochem. Mol. Biol. Biophys., 5, 267-275.
[Rangarajan 2001] Rangarajan, E.S.; Shankar, V. Active site characterization of nuclease Rsn from Rhizopus stolonifer: Involvement of histidine in catalysis, tryptophan in substrate binding and carboxylate in metal binding (2001), J. Biochem. Mol. Biol. Biophys., 5, 309-325.
[Desai 2001b] Desai, N.A.; Shankar, V. Active site characterization of nuclease Bh1 from Basidiobolus haptosporus: involvement of lysine in substrate binding and carboxylate in catalysis (2001), J. Biochem. Mol. Biol. Biophys., 5, 327-334.
[Freeman 2003] Freeman, A.D.J.; Declais, A.C.; Lilley, D.M.J. Metal ion binding in the active site of the junction-resolving enzyme T7 endonuclease I in the presence and in the absence of DNA (2003), J. Mol. Biol., 333, 59-73.
[Till 2004] Till, B.J.; Burtner, C.; Comai, L.; Henikoff, S. Mismatch cleavage by single-strand specific nucleases (2004), Nucleic Acids Res., 32, 2632-2641.
[Pimkin 2006] Pimkin, M.; Miller, C.G.; Blakesley, L.; Oleykowski, C.A.; Kodali, N.S.; Yeung, A.T. Characterization of a periplasmic S1-like nuclease coded by the Mesorhizobium loti symbiosis island (2006), Biochem. Biophys. Res. Commun., 343, 77-84.
[Liu 2006] Liu, J.; Declais, A.C.; Lilley, D.M.J. Mechanistic aspects of the DNA junction-resolving enzyme T7 endonuclease I (2006), Biochemistry, 45, 3934-3942.
[Bochkov 2006] Bochkov, D.V.; Khomov, V.V.; Tolstikova, T.G. Hydrolytic approach for production of deoxyribonucleoside- and ribonucleoside-5 -monophosphates and enzymatic synthesis of their polyphosphates (2006), Biochemistry (Moscow), 71, 79-83.
[Sasaki 2007] Sasaki, Y.; Miyoshi, D.; Sugimoto, N. Regulation of DNA nucleases by molecular crowding (2007), Nucleic Acids Res., 35, 4086-4093.
[Balabanova 2012] Balabanova, L.; Gafurov, Y.; Pivkin, M.; Terentyeva, N.; Likhatskaya, G.; Rasskazov, V. An extracellular S1-type nuclease of marine fungus Penicillium melinii (2012), Mar. Biotechnol., 14, 87-95.
[Wang 2014] Wang, L.; Ma, K.; Zhang, Y. Label-free fluorometric detection of S1 nuclease activity by using polycytosine oligonucleotide-templated silver nanoclusters (2014), Anal. Biochem., 468, 34-38.
[Li 2014] Li, X.; Muneoka, S.; Shigi, N.; Sumaoka, J.; Komiyama, M. Clipping of predetermined fragments from the human genome by S1 nuclease-PNA combinations (2014), Chem. Commun. (Camb. ), 50, 8674-8676.
[Lesniewicz 2013] Lesniewicz, K.; Karlowski, W.M.; Pienkowska, J.R.; Krzywkowski, P.; Poreba, E. The plant S1-like nuclease family has evolved a highly diverse range of catalytic capabilities (2013), Plant Cell Physiol., 54, 1064-1078.